YMD8 (SGD:S000004502)
GO-CAM causal activity model. Organism: Saccharomyces cerevisiae S288C.

Annotated activities:
- YMD8 acts in UDP-glucose transmembrane transport [PMID 18693752]
- YMD8 acts in nucleotide-sugar transmembrane transport [PMID 9395539]
- YMD8 has nucleotide-sugar transmembrane transporter activity [PMID 9395539]
Other statements:
- YMD8 (located in COPI-coated vesicle) [PMID 14562095]